Reactions recorded in ECMDB (Escherichia coli K-12 MG1655)

1-Deoxy-D-xylulose 5-phosphate + 2-iminoacetate <=> 2-[(2R,5Z)-2-Carboxy-4-methylthiazol-5(2H)-ylidene]ethyl phosphate + 2 Water (R10247)
NADPH + Hydrogen ion + 2 Quinone <=> NADP + 2 Semiquinone (R02364)
alpha-D-Ribose 1-methylphosphonate 5-triphosphate + Water <=> alpha-D-Ribose 1-methylphosphonate 5-phosphate + Pyrophosphate (R10186)
Adenosine triphosphate + Methylphosphonate <=> alpha-D-Ribose 1-methylphosphonate 5-triphosphate + Adenine (R10185)
Water + O-Phosphohomoserine <=> Phosphate + L-Threonine (R01466; PMID 21988831)
alpha-D-Ribose 1-methylphosphonate 5-phosphate <=> alpha-D-Ribose 1,2-cyclic phosphate 5-phosphate + Methane (R10204)
beta-Lactam + Water <=> Substituted beta-amino acid (R03743)
2',3'-Cyclic nucleotide + Water <=> Nucleoside 3'-phosphate (R03423)
Peptide-L-methionine + Thioredoxin disulfide + Water + L-Methionine <=> Peptide-L-methionine (S)-S-oxide + Thioredoxin + L-methionine (S)-S-oxide (R04120)
Pyrophosphate + Water <=> Phosphate (R00004)
2'-Deoxyribonucleoside triphosphate + Thioredoxin disulfide + Water <=> Ribonucleoside triphosphate + Thioredoxin (R04315)
Trehalose 6-phosphate + Water <=> D-Glucose + Glucose 6-phosphate (R00837, R06113)
Gluconic acid + NAD + NADP <=> 5-Keto-D-gluconate + NADH + NADPH + Hydrogen ion (R01738, R01740)
L-Idonate + NAD + NADP <=> 5-Keto-D-gluconate + NADH + NADPH + Hydrogen ion (R05683, R05684)
alpha-N-acetylneuraminate <=> N-Acetylneuraminic acid (R09797)
Water + O-Phospho-4-hydroxy-L-threonine => 4-Hydroxy-L-threonine + Phosphate (R05086; PMID 21988831)
PG(16:0/16:0) + Membrane-derived-oligosaccharide D-glucose <=> 1,2-Diacyl-sn-glycerol + Membrane-derived-oligosaccharide 6-(glycerophospho)-D-glucose (R04511)
Adenosine triphosphate + lipoate + Lipoyl-AMP + Apoprotein <=> Pyrophosphate + Protein N6-(lipoyl)lysine + Adenosine monophosphate (R07770)
Alcohol + NADP <=> Aldehyde + NADPH + Hydrogen ion (R07328)
Propionyl-CoA + NADP <=> Acrylyl-CoA + NADPH + Hydrogen ion (R00919)
UDP-Glucose + Di-trans,poly-cis-undecaprenyl phosphate <=> Uridine 5'-monophosphate + alpha-D-Glucopyranosyl-diphospho-ditrans,octacis-undecaprenol (R09641)
FAD + [Protein]-L-threonine <=> [Protein]-FMN-L-Threonine + Adenosine monophosphate (R10613)
3,4-Dihydroxy-L-phenylalanine + Oxygen <=> 4-(L-Alanin-3-yl)-2-hydroxy-cis,cis-muconate 6-semialdehyde (R02075)
UDP-sugar + Water <=> Uridine 5'-monophosphate + alpha-D-Aldose 1-phosphate (R03986)
Adenosine triphosphate + THF-polyglutamate + L-Glutamate <=> ADP + Phosphate (R04241)
Isocitric acid + NADP + Oxalosuccinic acid <=> alpha-Ketoglutarate + Carbon dioxide + NADPH + Hydrogen ion (R00267)
Ammonia + NAD + 3 NADP + 2 Water <=> Nitrite + NADH + 3 NADPH + 5 Hydrogen ion (R00787, R00789)
3'-Ribonucleotide + Water <=> Ribonucleoside + Phosphate (R03060)
5-Amino-1-(5-phospho-D-ribosyl)imidazole-4-carboxylate <=> 5-Aminoimidazole ribonucleotide + Carbon dioxide (R04209)
Acetyl-CoA + Malonyl-[acyl-carrier protein] <=> Acetoacetyl-[acp] + Coenzyme A + Carbon dioxide (R10707)
Protoporphyrinogen IX + 3 Oxygen <=> Protoporphyrin IX + 3 Hydrogen peroxide (R03222)
(3R)-3-Hydroxyacyl-[acyl-carrier protein] + NADP <=> 3-Oxoacyl-[acyl-carrier protein] + NADPH + Hydrogen ion (R02767)
Ester + Water <=> Alcohol + Carboxylate (R00630)
2-Dehydro-D-gluconate + NADP <=> 2,5-Diketo-D-gluconate + NADPH + Hydrogen ion (R05823)
Nucleoside triphosphate + Water <=> NDP + Phosphate (R02319)
Adenosine triphosphate + Propionic acid + Coenzyme A <=> Adenosine monophosphate + Pyrophosphate + Propionyl-CoA (R00925)
(S)-Ureidoglycolic acid + NAD + NADP <=> Oxalureate + NADH + NADPH + Hydrogen ion (R02935, R02936)
Uridine diphosphate-N-acetylglucosamine + LPS (1-O-antigen) <=> Uridine 5'-diphosphate (R01996)
L-Cysteine + 'Activated' tRNA <=> L-Serine + tRNA containing a thionucleotide (R03923)
Uridine diphosphategalactose + LPS (1-O-antigen) <=> Uridine 5'-diphosphate + 3-alpha-D-Galactosyl-[lipopolysaccharide glucose] (R01997)
S-Adenosylmethionine + tRNA <=> S-Adenosylhomocysteine + tRNA containing N6-methyladenine (R00599)
1-Deoxy-D-xylulose 5-phosphate + 2-Amino-3-phosphonopropionic acid => Pyridoxine 5'-phosphate + Phosphate + Hydrogen ion + 2 Water (PW_R003329)
D-Glyceraldehyde 3-phosphate + Pyruvic acid + Hydrogen ion => 1-Deoxy-D-xylulose 5-phosphate + Carbon dioxide (PW_R003330)
D-Glyceraldehyde 3-phosphate + Hydrogen ion => Carbon dioxide + 1-Deoxy-D-xylulose 5-phosphate (PW_R003687)
Pyridoxine + Adenosine triphosphate => Pyridoxine 5'-phosphate + Adenosine diphosphate + Hydrogen ion + ADP (PW_R003331)
Adenosine triphosphate + Hydrogen ion + Molybdopterin <=> Adenylated molybdopterin + Pyrophosphate (R09726; PMID 21988831)
Pyridoxal + Adenosine triphosphate => Pyridoxal 5'-phosphate + Adenosine diphosphate + ADP (PW_R003333)
Pyridoxamine + Adenosine triphosphate => Pyridoxamine 5'-phosphate + Adenosine diphosphate + ADP (PW_R003335)
4-amino-2-methyl-5-diphosphomethylpyrimidine + 2-((2R,5Z)-2-Carboxy-4-methylthiazol-5(2H)-ylidene)ethyl phosphate + 2 Hydrogen ion + 2-Methyl-4-amino-5-hydroxymethylpyrimidine diphosphate => Thiamine monophosphate + Carbon dioxide + diphosphate + Pyrophosphate (PW_R003336)
Thiamine monophosphate + Adenosine triphosphate => Thiamine pyrophosphate + Adenosine diphosphate + ADP (PW_R003337)
Pyridoxal 5'-phosphate => 4-amino-2-methyl-5-diphosphomethylpyrimidine + 2-Methyl-4-amino-5-hydroxymethylpyrimidine diphosphate (PW_R003338)
beta-D-Glucose 6-phosphate + NADP => 6-Phosphonoglucono-D-lactone + NADPH + Hydrogen ion (PW_R003339)
6-Phosphogluconic acid + NADP => D-Ribulose 5-phosphate + Carbon dioxide + NADPH (PW_R003340)
D-Ribulose 5-phosphate <=> Xylulose 5-phosphate (PW_R003341)
D-Ribulose 5-phosphate <=> D-Ribose-5-phosphate (PW_R003342)
Xylulose 5-phosphate + D-Ribose-5-phosphate <=> D-Sedoheptulose 7-phosphate + D-Glyceraldehyde 3-phosphate (PW_R003345)
D-Sedoheptulose 7-phosphate + D-Glyceraldehyde 3-phosphate <=> beta-D-Fructose 6-phosphate + D-Erythrose 4-phosphate (PW_R003347)
Chorismate => isochorismate + Isochorismate (PW_R002452)
Nitrate + cytochrome c nitrite reductase <=> Nitrite + cytochrome c nitrite reductase + Water (PW_R002426)
Selenate + 2 Hydrogen ion + 2 Electron => Selenite + Water (PW_R005187)